Organism: Homo sapiens

Regulation collected from pathway and interaction resources:
1. AR (Androgen receptor) regulates transcription of [this gene product] [HTRIdb; PMID 20610535]
2. FOXP3 (Forkhead box protein P3) regulates transcription of [this gene product] [HTRIdb; PMID 20554955]
3. hsa-miR-181a-5p targets the mRNA of [this gene product] [miRTarBase; PMID 37076891]

Intercellular roles and location: intracellular

Target: PCYOX1
Identifier: Q9UHG3
Protein name: Prenylcysteine oxidase 1